A lipid-related gene of Rattus norvegicus (LIPID MAPS Proteome Database).

Summary: converts progesterone to deoxycorticosterone via 21-hydroxylation in the adrenal gland and possibly in peripheral astrocytes and CNS [RGD, Feb 2006]
Similarity: Belongs to the cytochrome P450 family
KEGG pathways: C21-Steroid hormone biosynthesis, progesterone => corticosterone/aldosterone; C21-Steroid hormone biosynthesis, progesterone => cortisol/cortisone; Metabolic pathways; Steroid hormone biosynthesis
Reactome pathways: Biological oxidations; Cytochrome P450 - arranged by substrate type; Endogenous sterols; Glucocorticoid biosynthesis; Metabolism; Metabolism of lipids and lipoproteins; Metabolism of steroid hormones and vitamin D; Mineralocorticoid biosynthesis; Phase 1 - Functionalization of compounds
GO function: heme binding (IEA); iron ion binding (IEA); monooxygenase activity (IEA); oxidoreductase activity, acting on paired donors, with incorporation or reduction of molecular oxygen (IEA)
Domains: Cytochrome P450; Cytochrome P450, E-class, group I; Cytochrome P450, conserved site

Together, these records describe Cyp21a1, cytochrome P450, family 21, subfamily a, polypeptide 1 (Rattus norvegicus).